Vars: innate immunity interactions
Curated in InnateDB. Organism: Mus musculus.

- Eed interacts with Vars (physical association). coimmunoprecipitation, stem cell, embryo, PMID 24457600; affinity chromatography technology, PMID 24457600